Possible Homo sapiens genes, matched automatically to the figure's text: BCR, LTA, CD40, IL1B, LTBR, GRB2, KRAS, RHOA, SMAD3, SMAD2, PTEN, SMAD4, PDK1, STAT3, IRF7, IRF5, RELB, ZEB2, ZEB1, TWIST2, RALA

Caption: Major signaling pathways in PDAC TME. Major signaling cascades involved in PDAC progression, survival, and therapeutic resistance. Mutant KRAS, a hallmark of PDAC, acts as an upstream driver that activates multiple downstream pathways. The PI3K/AKT/mTOR pathway promotes cell survival, metabolism, and proliferation. The RAF/MAPK/ERK pathway regulates gene expression, cell cycle progression, and differentiation. Additionally, the NF-κB pathway, often activated by inflammatory cytokines and oncogenic stress, maintaining chronic inflammation, immune evasion, and tumor growth. Dysregulation of these pathways enhances tumor aggressiveness and presents challenges for targeted therapy
Paper: Signaling pathway mechanisms in pancreatic ductal adenocarcinoma tumor microenvironment and emerging targeting strategies for improved prognosis. Tosin Akinsipe, et al. Oncol Rev. 2026 May 29;20(NA). PMC13260488, F1
Pathway figure: Major signaling pathways in PDAC TME
